Organism: Pseudomonas putida (strain GB-1)

Sub-pathway: 2,5-dioxopentanoate from D-glucarate
Step 2 of 2: Probable 5-dehydro-4-deoxyglucarate dehydratase, gene PputGB1_2317, UniProt B0KPL8, EC 4.2.1.41
  5-dehydro-4-deoxy-D-glucarate + H(+) = 2,5-dioxopentanoate + CO2 + H2O [RHEA:24608]
  Evidence for the pathway: by sequence model

Pathway: D-glucarate degradation (carbohydrate acid metabolism) in Pseudomonas putida (strain GB-1).
